# Vilanterol trifenatate (JAN/USAN)
KEGG drug D09697

Properties:
* Formula: C24H33Cl2NO5. C20H16O2
* Exact mass: 773.2886
* Mol weight: 774.76

Efficacy:
* Bronchodilator, beta2-Adrenergic receptor agonist

Targets:
* ADRB2

Pathways of the targets:
* Calcium signaling pathway (hsa04020)
* cAMP signaling pathway (hsa04024)
* Neuroactive ligand-receptor interaction (hsa04080)

Class:
* Cardiovascular agent
* DG01456  Adrenergic receptor agonist
* DG01455  beta-Adrenergic receptor agonist
* DG01452  beta2-Adrenergic receptor agonist

Classification:
* Drug groups > Cardiovascular agent > DG01456  Adrenergic receptor agonist > DG01455  beta-Adrenergic receptor agonist > DG01452  beta2-Adrenergic receptor agonist > DG01236  Vilanterol
* Target-based classification of drugs > G Protein-coupled receptors > Rhodopsin family > Adrenaline > ADRB2

Comment:
* Phenethylamine derivative
* long-acting beta2 agonist (LABA)
* Treatment of COPD and asthma
* Chemical structure group: DG01236
* Product (mixture): D10501<JP/US> D10533<JP/US> D11035<JP/US>

Cross-references:
* CAS: 503070-58-4
* PubChem: 124490437
* LigandBox: D09697
